22 reactions in ModelSEED biochemistry, ordered through shared intermediates.

1. UDP-xylose + Core-Protein-L-Serine <=> UDP + H+ + Core-Protein-L-Ser-Xyl
  UDP-D-xylose:core protein xylosyltransferase, rxn17619; EC 2.4.2.26
2. UDP-galactose + Core-Protein-L-Ser-Xyl <=> UDP + H+ + CPD-8202
  UDP-galactose:O-beta-D-xylosylprotein 4-beta-D-galactosyltransferase, rxn17511; EC 2.4.1.133
3. UDP-galactose + CPD-8202 <=> UDP + H+ + Gal-Gal-Xyl-Proteins
  galactosyltransferase II, rxn17513; EC 2.4.1.134
4. UDPglucuronate + Gal-Gal-Xyl-Proteins <=> UDP + H+ + GlcA-Gal-Gal-Xyl-Proteins
  glucuronosyltransferase I, rxn17515; EC 2.4.1.135
5. UDP-N-acetylglucosamine + GlcA-Gal-Gal-Xyl-Proteins <=> UDP + H+ + GlcNAc-GlcA-Gal-Gal-Xyl-Protein
  glucuronyl-galactosyl-proteoglycan 4-alpha-N-acetylglucosaminyltransferase, rxn17572; EC 2.4.1.223
6. UDPglucuronate + GlcNAc-GlcA-Gal-Gal-Xyl-Protein <=> UDP + H+
  unnamed reaction, rxn43750; EC 2.4.1.225
7. Heparan-sulfate-D-glucuronate <=> Heparan-sulfate-L-iduronate
  polyglucuronate epimerase, rxn18978; EC 5.1.3.17
8. 3-phosphoadenylylsulfate + Heparan-sulfate-L-iduronate <=> Adenosine 3-5-bisphosphate + H+ + Heparan-sulfate-L-IdoA-2S
  [heparan sulfate]-uronosyl-2-O-sulfotransferase, rxn21943; EC 2.8.2.-
9. H2O + Heparan-NAc-Glc <=> Acetate + HEPARIN-GLUCOSAMINE
  heparan sulfate N-deacetylase, rxn21941; EC 3.1.1.-
10. 3-phosphoadenylylsulfate + HEPARIN-GLUCOSAMINE <=> Adenosine 3-5-bisphosphate + H+ + HEPARIN-GLUCOSAMINE-3-O-SULFATE
  Glucosaminyl 3-O-sulfotransferase 3, rxn17736; EC 2.8.2.30
11. UDP-N-acetylglucosamine + GlcA-GlcNAc-GlcA-Gal-Gal-Xyl-Protein <=> UDP + H+ + GlcNAc-GlcA-GlcNAc-GlcA-Gal-Gal-Xyl-Core
  unnamed reaction, rxn41173; EC 2.4.1.224
12. GlcNAc-GlcA-GlcNAc-GlcA-Gal-Gal-Xyl-Core <=> Heparan
  unnamed reaction, rxn44867
13. UDP-xylose + Protein-L-serines <=> UDP + H+ + Core-Protein-L-Ser-Xyl
  unnamed reaction, rxn47722; EC 2.4.2.26
14. Core-Protein-L-Ser-Xyl + UDP-D-galactopyranose <=> UDP + H+ + CPD-8202
  unnamed reaction, rxn42169; EC 2.4.1.133
15. CPD-8202 + UDP-D-galactopyranose <=> UDP + H+ + Gal-Gal-Xyl-Proteins
  unnamed reaction, rxn46985; EC 2.4.1.134
16. UDPglucuronate + Gal-Gal-Xyl-Proteins <=> UDP + H+
  unnamed reaction, rxn43956; EC 2.4.1.135
17. UDP-N-acetylglucosamine + Heparan-glucuronate-terminal <=> UDP + H+ + Heparan-NAc-glucosaminide
  alpha-N-acetylglucosaminyltransferase II glucuronyl-N-acetylglucosaminylproteoglycan alpha-1,4-N-acetylglucosaminyltransferase, rxn17573; EC 2.4.1.224
18. UDPglucuronate + Heparan-NAc-glucosaminide <=> UDP + Heparan-glucuronate-terminal
  N-acetylglucosaminyl-proteoglycan 4-beta-glucuronosyltransferase, rxn17575; EC 2.4.1.225
19. 3-phosphoadenylylsulfate + Heparan-sulfate-D-GlcNS <=> Adenosine 3-5-bisphosphate + H+ + Heparan-sulfate-3-N-disulfate
  heparan sulfate D-glucosaminyl 3-O-sulfotransferase, rxn17734; EC 2.8.2.23, 2.8.2.29
20. 3-phosphoadenylylsulfate + HEPARIN-GLUCOSAMINE <=> Adenosine 3-5-bisphosphate + 2 H+ + Heparan-sulfate-D-GlcNS
  heparan sulfate N-sulfotransferase, rxn19888; EC 2.8.2.8
21. 3-phosphoadenylylsulfate + Heparan-sulfate-D-GlcNS <=> Adenosine 3-5-bisphosphate + H+ + Heparan-GlcN-6-N-bisulfate
  [heparan-sulfate]-6-O-sulfotransferase, rxn21949; EC 2.8.2.-
22. 3-phosphoadenylylsulfate + Heparan-GlcN-6-N-bisulfate <=> Adenosine 3-5-bisphosphate + Heparan-Glc-N-3-6-trisulfate
  RXN-11563.c, rxn21951; EC 2.8.2.-

These steps belong to the MetaCyc pathway heparan sulfate biosynthesis.
Classes: Glycosaminoglycan Biosynthesis; Polysaccharide Biosynthesis; Glycan Biosynthesis; Glycan Pathways; Carbohydrate Biosynthesis
Contains: glycosaminoglycan-protein linkage region biosynthesis; heparan sulfate biosynthesis (late stages)